bacterioruberin biosynthesis (MetaCyc pathway)

6 reactions in ModelSEED biochemistry, ordered through shared intermediates.

1. (2S,2'S)-2,2'-bis(3-hydroxy-3-methylbutyl)-3,4,3',4'-tetradehydro-1,2,1',2'-tetrahydro-y,y-carotene-1,1'-diol <=> H2O + monoanhydrobacterioruberin
  unnamed reaction, rxn40691; dG'0 1.6 +/- 0.5 kcal/mol (eQuilibrator)
2. monoanhydrobacterioruberin <=> H2O + 2,2'-bis-(3-methylbut-2-enyl)-3,4,3',4'-tetradehydro-1,2,1',2'-tetrahydro-psi,psi-carotene-1,1-diol
  unnamed reaction, rxn45953; dG'0 1.6 +/- 0.5 kcal/mol (eQuilibrator)
3. H2O + DMAPP + Lycopene => PPi + C.p.482
  unnamed reaction, rxn44551; EC 2.5.1.cc
4. Acceptor + C.p.482 <=> Donor-H2 + 2-(3-methylbut-2-enyl)-3,4-didehydro-1,2-dihydro-psi,psi-caroten-1-ol
  unnamed reaction, rxn48162
5. H2O + DMAPP + 2-(3-methylbut-2-enyl)-3,4-didehydro-1,2-dihydro-psi,psi-caroten-1-ol => PPi + dihydrobisanhydrobacterioruberin
  unnamed reaction, rxn47034
6. Acceptor + dihydrobisanhydrobacterioruberin <=> Donor-H2 + 2,2'-bis-(3-methylbut-2-enyl)-3,4,3',4'-tetradehydro-1,2,1',2'-tetrahydro-psi,psi-carotene-1,1-diol
  unnamed reaction, rxn42293; EC 1.3.99.37

Classes: C50 Carotenoid Biosynthesis; Carotenoid Biosynthesis; Terpenoid Biosynthesis; Secondary Metabolite Biosynthesis